CXCL11: innate immunity interactions
Curated in InnateDB. Organism: Homo sapiens.

CXCL11 interacts with Cxcr3 (physical association). competition binding, pre-B cell, PMID 10556837
CXCL11 interacts with IRF1 (physical association; CXCL11 dna). chromatin immunoprecipitation assays, lymphocyte, Burkitt lymphoma cell line, PMID 17202361
CXCL11 interacts with IRF2 (physical association; CXCL11 dna). chromatin immunoprecipitation assays, lymphocyte, Burkitt lymphoma cell line, PMID 17202361
CXCL11 interacts with NFKB1 (physical association; CXCL11 dna). chromatin immunoprecipitation assays, lymphocyte, Burkitt lymphoma cell line, PMID 17202361
CXCL11 interacts with POLR2F (transcriptional regulation; CXCL11 dna). chromatin immunoprecipitation assay, lymphocyte, Burkitt lymphoma cell line, PMID 23994473
CXCL11 interacts with RELA (physical association; CXCL11 dna). chromatin immunoprecipitation assays, lymphocyte, Burkitt lymphoma cell line, PMID 17202361
CXCL11 interacts with STAT1 (physical association; CXCL11 dna). chromatin immunoprecipitation assays, lymphocyte, Burkitt lymphoma cell line, PMID 17202361
CXCL11 interacts with STAT2 (physical association; CXCL11 dna). chromatin immunoprecipitation assays, lymphocyte, Burkitt lymphoma cell line, PMID 17202361